ATG13
Organism: Homo sapiens

Complexes listed under this subunit:
1. ATG13 x2, ATG101 x2 [PDB; PDB:5xuy, PDB:5c50, PDB:8do8, PDB:5xv1, PDB:5xv4, PDB:5xv3, PDB:5xv6]